Caption: Schematic diagram integrating major components of ABA biosynthesis, signaling, and catabolism during the establishment of bud endodormancy. Solid and dashed lines indicate direct and indirect regulation; respectively. Arrowed blue and barred red lines indicate activation and inhibition, respectively. Upward and downward arrows indicate upregulation and downregulation, respectively. Blue and yellow arrows indicate cold- and SD-mediated activation, respectively, whereas the black arrow indicates an undetermined signal source. Question marks indicate the unconfirmed mechanisms. Towards the end of the growing season, SD photoperiod and short-term low temperature activate both ABA biosynthesis and signaling, possibly via kinase cascades. As a result, the key components in ABA biosynthesis and signaling such as ZEP, NCED, PYR/PYL/RCAR, and PP2C are upregulated, whereas ABA catabolism through hydroxylation or conjugation is downregulated. High ABA levels activate DAM and SVP/SVL transcription factors through repressing PKL. DAM promotes ABA synthesis by binding to the CArG motif of the NCED promoter, whereas SVL enhances ABA signaling by upregulating ABA receptor RCAR/PLY. The positive feedback loop between ABA and DAM/SVL can be balanced by the ABA signaling component ABRE, which represses the activity of DAM by binding to the three ABRE motifs in its promoter region. SVL can induce the expression of CALS1 and FT by binding to their promoters. The ABA signaling pathway can also upregulate CALS1, which in turn produces callose at the plasmodesmata to block the intercellular communication, contributing to the establishment of endodormancy. Activated ABA responses, repressed FT, and callose deposition all lead to the establishment of endodormancy. ABA, abscisic acid; FT, flowering locus T; SD, short day; ZEP, zeaxanthin epoxidase; NCED, 9-cis-epoxycarotenoid dioxygenase; PYR, regulatory pyrabactin resistance; PYL, pyrabactin like; RCAR, components of ABA receptors 1; PP2C, protein phosphate 2C; DAM, dormancy-associated MADS; SVP, short vegetative phase; SVL, SVP-like
Paper: Hormonal Orchestration of Bud Dormancy Cycle in Deciduous Woody Perennials. Jianyang Liu, et al. Front Plant Sci. 2019;10:1136. PMC6759871, Figure 1
Pathway figure: Schematic diagram integrating major components of ABA biosynthesis, signaling, and catabolism during the establishment of bud endodormancy
